Kinetic measurements of one enzymatic reaction
Rattus norvegicus: omega-amidase (EC 3.5.1.3).
  - forward direction; rate law Michaelis-Menten; pH 8, 30 °C; Km(Methyl glutarate) 0.0018 M, Vmax 6.167e-05 mol s^-1 g^-1

Reaction: H2O + Methyl glutarate <-> Methanol + Glutarate (SABIO-RK)